Thiamine diphosphate biosynthesis in Salmonella paratyphi C (strain RKS4594)

Class: Cofactor biosynthesis

Member: Phosphomethylpyrimidine synthase, gene thiC (SPC_3995), UniProt C0Q2S6, EC 4.1.99.17
  5-amino-1-(5-phospho-beta-D-ribosyl)imidazole + S-adenosyl-L-methionine = 4-amino-2-methyl-5-(phosphooxymethyl)pyrimidine + CO + 5'-deoxyadenosine + formate + L-methionine + 3 H(+) [RHEA:24840]
  Cofactors: [4Fe-4S] cluster
  Function: Catalyzes the synthesis of the hydroxymethylpyrimidine phosphate (HMP-P) moiety of thiamine from aminoimidazole ribotide (AIR) in a radical S-adenosyl-L-methionine (SAM)-dependent reaction.
  Evidence for the pathway: by sequence model
Member: Thiazole synthase, gene thiG (SPC_3991), UniProt C0Q2S2, EC 2.8.1.10
  [ThiS sulfur-carrier protein]-C-terminal-Gly-aminoethanethioate + 2-iminoacetate + 1-deoxy-D-xylulose 5-phosphate = [ThiS sulfur-carrier protein]-C-terminal Gly-Gly + 2-[(2R,5Z)-2-carboxy-4-methylthiazol-5(2H)-ylidene]ethyl phosphate + 2 H2O + H(+) [RHEA:26297]
  Location: Cytoplasm
  Function: Catalyzes the rearrangement of 1-deoxy-D-xylulose 5-phosphate (DXP) to produce the thiazole phosphate moiety of thiamine. Sulfur is provided by the thiocarboxylate moiety of the carrier protein ThiS. In vitro, sulfur can be provided by H(2)S.
  Evidence for the pathway: by sequence model
Member: tRNA sulfurtransferase, gene thiI (SPC_0437), UniProt C0Q7V0, EC 2.8.1.4
  [ThiI sulfur-carrier protein]-S-sulfanyl-L-cysteine + a uridine in tRNA + 2 reduced [2Fe-2S]-[ferredoxin] + ATP + H(+) = [ThiI sulfur-carrier protein]-L-cysteine + a 4-thiouridine in tRNA + 2 oxidized [2Fe-2S]-[ferredoxin] + AMP + diphosphate [RHEA:24176]
  [ThiS sulfur-carrier protein]-C-terminal Gly-Gly-AMP + S-sulfanyl-L-cysteinyl-[cysteine desulfurase] + AH2 = [ThiS sulfur-carrier protein]-C-terminal-Gly-aminoethanethioate + L-cysteinyl-[cysteine desulfurase] + A + AMP + 2 H(+) [RHEA:43340]
  Location: Cytoplasm
  Function: Catalyzes the ATP-dependent transfer of a sulfur to tRNA to produce 4-thiouridine in position 8 of tRNAs, which functions as a near-UV photosensor. Also catalyzes the transfer of sulfur to the sulfur carrier protein ThiS, forming ThiS-thiocarboxylate. This is a step in the synthesis of thiazole, in the thiamine biosynthesis pathway. The sulfur is donated as persulfide by IscS.
  Evidence for the pathway: by sequence model

Sub-pathway: 4-methyl-5-(2-phosphoethyl)-thiazole from 5-(2-hydroxyethyl)-4-methylthiazole
Step 1 of 1: Hydroxyethylthiazole kinase, gene thiM (SPC_1556), UniProt C0Q0Y8, EC 2.7.1.50
  5-(2-hydroxyethyl)-4-methylthiazole + ATP = 4-methyl-5-(2-phosphooxyethyl)-thiazole + ADP + H(+) [RHEA:24212]
  Cofactors: Mg(2+)
  Function: Catalyzes the phosphorylation of the hydroxyl group of 4-methyl-5-beta-hydroxyethylthiazole (THZ).
  Evidence for the pathway: by sequence model

Sub-pathway: thiamine phosphate from thiamine
Step 1 of 1: Thiamine kinase, gene thiK (SPC_2538), UniProt C0Q785, EC 2.7.1.89
  thiamine + ATP => thiamine phosphate + ADP + H(+) [RHEA:12012]
  Evidence for the pathway: by sequence model
